iEC042_1314: Transport, Inner Membrane (part 2 of 2)
Organism: Escherichia coli 042
323 reactions and 237 genes.

- H+ [periplasm] + L-Leucine [periplasm] ⇌ H+ [cytosol] + L-Leucine [cytosol]. L-leucine reversible transport via proton symport (periplasm), encoded by brnQ [EC042_0433].
- Hypoxanthine [periplasm] ⇌ Hypoxanthine [cytosol]. Hypoxanthine transport (periplasm), no gene assigned.
- H+ [periplasm] + Lipoate [periplasm] → H+ [cytosol] + Lipoate [cytosol]. Lipoate transport via proton symport (periplasm), no gene assigned.
- H+ [periplasm] + Indole [periplasm] ⇌ H+ [cytosol] + Indole [cytosol]. Indole transport via proton symport, reversible (periplasm), encoded by mtr [EC042_3452].
- Myo-Inositol [periplasm] + Sodium [periplasm] → Myo-Inositol [cytosol] + Sodium [cytosol]. Na+/myo-inositol symporter (periplasm), encoded by EC042_4036.
- ATP [cytosol] + H2O [cytosol] + Maltotriose [periplasm] → ADP [cytosol] + H+ [cytosol] + Maltotriose [cytosol] + Phosphate [cytosol]. Maltotriose transport via ABC system (periplasm) (EC 3.6.3), encoded by malE [EC042_4403] and malF [EC042_4402] and malG [EC042_4401] and malK [EC042_4404].
- ATP [cytosol] + H2O [cytosol] + Maltotetraose [periplasm] → ADP [cytosol] + H+ [cytosol] + Maltotetraose [cytosol] + Phosphate [cytosol]. Maltotetraose transport via ABC system (periplasm) (EC 3.6.3), encoded by malE [EC042_4403] and malF [EC042_4402] and malG [EC042_4401] and malK [EC042_4404].
- ATP [cytosol] + H2O [cytosol] + Maltose [periplasm] → ADP [cytosol] + H+ [cytosol] + Maltose [cytosol] + Phosphate [cytosol]. Maltose transport via ABC system (periplasm) (EC 3.6.3.19), encoded by malE [EC042_4403] and malF [EC042_4402] and malG [EC042_4401] and malK [EC042_4404].
- H+ [periplasm] + Inosine [periplasm] → H+ [cytosol] + Inosine [cytosol]. Inosine transport in via proton symport (periplasm), encoded by nupG [EC042_3171].
- Maltose [periplasm] + Phosphoenolpyruvate [cytosol] → Maltose 6'-phosphate [cytosol] + Pyruvate [cytosol]. Maltose transport via PEP:Pyr PTS (periplasm), encoded by crr [EC042_2626] and malX [EC042_1789] and ptsH [EC042_2624] and ptsI [EC042_2625].
- D-Mannose 6-phosphate [periplasm] + 2 Phosphate [cytosol] → D-Mannose 6-phosphate [cytosol] + 2 Phosphate [periplasm]. Mannose-6-phosphate transport via phosphate antiport (periplasm), encoded by uhpT [EC042_4019].
- D-Mannose [periplasm] + Phosphoenolpyruvate [cytosol] → D-Mannose 6-phosphate [cytosol] + Pyruvate [cytosol]. D-mannose transport via PEP:Pyr PTS (periplasm), encoded by manX [EC042_1982] and manY [EC042_1983] and manZ [EC042_1984] and ptsH [EC042_2624] and ptsI [EC042_2625].
- H+ [periplasm] + L-Lyxose [periplasm] → H+ [cytosol] + L-Lyxose [cytosol]. L-Lyxose transport via proton symport (periplasm), encoded by rhaT [EC042_4280].
- 2 H+ [periplasm] + D-Malate [periplasm] → 2 H+ [cytosol] + D-Malate [cytosol]. D-Malate transport via proton symport (2 H) (periplasm), encoded by dctA [EC042_3828].
- ATP [cytosol] + H2O [cytosol] + Maltohexaose [periplasm] → ADP [cytosol] + H+ [cytosol] + Maltohexaose [cytosol] + Phosphate [cytosol]. Maltohexaose transport via ABC system (periplasm), encoded by malE [EC042_4403] and malF [EC042_4402] and malG [EC042_4401] and malK [EC042_4404].
- ATP [cytosol] + H2O [cytosol] + Maltopentaose [periplasm] → ADP [cytosol] + H+ [cytosol] + Maltopentaose [cytosol] + Phosphate [cytosol]. Maltopentaose transport via ABC system (periplasm), encoded by malE [EC042_4403] and malF [EC042_4402] and malG [EC042_4401] and malK [EC042_4404].
- H+ [periplasm] + Melibiose [cytosol] → H+ [cytosol] + Melibiose [periplasm]. Melibiose transport in via antiport (periplasm), encoded by sotB [EC042_1661].
- Methanol [periplasm] ⇌ Methanol [cytosol]. Methanol reversible transport via diffusion (periplasm), spontaneous (no gene).
- ATP [cytosol] + H2O [cytosol] + D-Methionine [periplasm] → ADP [cytosol] + H+ [cytosol] + D-Methionine [cytosol] + Phosphate [cytosol]. D-methionine transport via ABC system (periplasm), encoded by metI [EC042_0197] and metN [EC042_0198] and metQ [EC042_0196].
- D-Mannitol [periplasm] + Phosphoenolpyruvate [cytosol] → D-Mannitol 1-phosphate [cytosol] + Pyruvate [cytosol]. Mannitol transport via PEP:Pyr PTS (periplasm), encoded by mtlA [EC042_3906] and ptsH [EC042_2624] and ptsI [EC042_2625].
- H+ [periplasm] + Manganese [periplasm] → H+ [cytosol] + Manganese [cytosol]. Manganese (Mn+2) transport in via proton symport (periplasm), encoded by mntH [EC042_2610].
- ATP [cytosol] + H2O [cytosol] + L-Methionine Sulfoxide [periplasm] → ADP [cytosol] + H+ [cytosol] + L-Methionine Sulfoxide [cytosol] + Phosphate [cytosol]. L-methionine S-oxide transport via ABC system (periplasm), no gene assigned.
- ATP [cytosol] + H2O [cytosol] + L-methionine-R-sulfoxide [periplasm] → ADP [cytosol] + H+ [cytosol] + L-methionine-R-sulfoxide [cytosol] + Phosphate [cytosol]. L-methionine R-oxide transport via ABC system (periplasm), no gene assigned.
- ATP [cytosol] + H2O [cytosol] + L-Methionine [periplasm] → ADP [cytosol] + H+ [cytosol] + L-Methionine [cytosol] + Phosphate [cytosol]. L-methionine transport via ABC system (periplasm), encoded by metI [EC042_0197] and metN [EC042_0198] and metQ [EC042_0196].
- ATP [cytosol] + H2O [cytosol] + Methanesulfonate [periplasm] → ADP [cytosol] + H+ [cytosol] + Methanesulfonate [cytosol] + Phosphate [cytosol]. Methanesulfonate transport via ABC system (periplasm), encoded by ssuA [EC042_1027] and ssuB [EC042_1024] and ssuC [EC042_1025].
- ATP [cytosol] + H2O [cytosol] + Isethionic acid [periplasm] → ADP [cytosol] + H+ [cytosol] + Isethionic acid [cytosol] + Phosphate [cytosol]. Isethionate transport via ABC system (periplasm), encoded by (tauA [EC042_0399] and tauB [EC042_0400] and tauC [EC042_0401]) or (ssuA [EC042_1027] and ssuB [EC042_1024] and ssuC [EC042_1025]).
- Nicotinate [periplasm] → Nicotinate [cytosol]. Nicotinic acid uptake (periplasm), no gene assigned.
- ATP [cytosol] + H2O [cytosol] + KDO(2)-lipid IV(A) [cytosol] → ADP [cytosol] + H+ [cytosol] + KDO(2)-lipid IV(A) [periplasm] + Phosphate [cytosol]. KDO(2)-lipid IV A transport via ABC system (periplasm), encoded by msbA [EC042_1004].
- NMN [periplasm] → NMN [cytosol]. NMN permease (periplasm), encoded by pnuC [EC042_0771].
- H2O [cytosol] + NMN [periplasm] → H+ [cytosol] + Nicotinamide [cytosol] + Alpha-D-Ribose 5-phosphate [cytosol]. NMN transport via NMN glycohydrolase (periplasm) (EC 3.2.2.14), no gene assigned.
- H+ [periplasm] + L-Lactate [periplasm] ⇌ H+ [cytosol] + L-Lactate [cytosol]. L-lactate reversible transport via proton symport (periplasm), encoded by glcA [EC042_3257].
- L-alanine-D-glutamate [periplasm] + H+ [periplasm] → L-alanine-D-glutamate [cytosol] + H+ [cytosol]. L-alanyl-D-glutamate transport in via proton symport (periplasm), encoded by tppB [EC042_1803] or EC042_3779 or EC042_4496 or EC042_0726.
- 2 H+ [periplasm] + Orotate [periplasm] → 2 H+ [cytosol] + Orotate [cytosol]. Orotate transport via proton symport (2 H) (periplasm), encoded by dctA [EC042_3828].
- ATP [cytosol] + H2O [cytosol] + 1,2-didodecanoyl-sn-glycerol 3-phosphate [cytosol] → ADP [cytosol] + H+ [cytosol] + 1,2-didodecanoyl-sn-glycerol 3-phosphate [periplasm] + Phosphate [cytosol]. Phosphatidate transport via ABC system (n-C12:0, periplasm), encoded by msbA [EC042_1004].
- ATP [cytosol] + H2O [cytosol] + 1,2-ditetradecanoyl-sn-glycerol 3-phosphate [cytosol] → ADP [cytosol] + H+ [cytosol] + 1,2-ditetradecanoyl-sn-glycerol 3-phosphate [periplasm] + Phosphate [cytosol]. Phosphatidate transport via ABC system (n-C14:0, periplasm), encoded by msbA [EC042_1004].
- ATP [cytosol] + H2O [cytosol] + 1,2-ditetradec-7-enoyl-sn-glycerol 3-phosphate [cytosol] → ADP [cytosol] + H+ [cytosol] + 1,2-ditetradec-7-enoyl-sn-glycerol 3-phosphate [periplasm] + Phosphate [cytosol]. Phosphatidate transport via ABC system (n-C14:1, periplasm), encoded by msbA [EC042_1004].
- ATP [cytosol] + H2O [cytosol] + 1,2-dioctadecanoyl-sn-glycerol 3-phosphate [cytosol] → ADP [cytosol] + H+ [cytosol] + 1,2-dioctadecanoyl-sn-glycerol 3-phosphate [periplasm] + Phosphate [cytosol]. Phosphatidate transport via ABC system (n-C18:0, periplasm), encoded by msbA [EC042_1004].
- ATP [cytosol] + H2O [cytosol] + 1,2-dioctadec-11-enoyl-sn-glycerol 3-phosphate [cytosol] → ADP [cytosol] + H+ [cytosol] + 1,2-dioctadec-11-enoyl-sn-glycerol 3-phosphate [periplasm] + Phosphate [cytosol]. Phosphatidate transport via ABC system (n-C18:1, periplasm), encoded by msbA [EC042_1004].
- ATP [cytosol] + H2O [cytosol] + 1,2-dihexadecanoyl-sn-glycerol 3-phosphate [cytosol] → ADP [cytosol] + H+ [cytosol] + 1,2-dihexadecanoyl-sn-glycerol 3-phosphate [periplasm] + Phosphate [cytosol]. Phosphatidate transport via ABC system (n-C16:0, periplasm), encoded by msbA [EC042_1004].
- ATP [cytosol] + H2O [cytosol] + 1,2-dihexadec-9-enoyl-sn-glycerol 3-phosphate [cytosol] → ADP [cytosol] + H+ [cytosol] + 1,2-dihexadec-9-enoyl-sn-glycerol 3-phosphate [periplasm] + Phosphate [cytosol]. Phosphatidate transport via ABC system (n-C16:1, periplasm), encoded by msbA [EC042_1004].
- H+ [periplasm] + Phenylacetaldehyde [periplasm] ⇌ H+ [cytosol] + Phenylacetaldehyde [cytosol]. Phenylacetaldehyde reversible transport via proton symport (periplasm), no gene assigned.
- ATP [cytosol] + H2O [cytosol] + Phosphatidylethanolamine (didodecanoyl, n-C12:0) [cytosol] → ADP [cytosol] + H+ [cytosol] + Phosphatidylethanolamine (didodecanoyl, n-C12:0) [periplasm] + Phosphate [cytosol]. Phosphatidylethanolamine transport via ABC system (n-C12:0, periplasm), encoded by msbA [EC042_1004].
- ATP [cytosol] + H2O [cytosol] + Phosphatidylethanolamine (ditetradecanoyl, n-C14:0) [cytosol] → ADP [cytosol] + H+ [cytosol] + Phosphatidylethanolamine (ditetradecanoyl, n-C14:0) [periplasm] + Phosphate [cytosol]. Phosphatidylethanolamine transport via ABC system (n-C14:0, periplasm), encoded by msbA [EC042_1004].
- ATP [cytosol] + H2O [cytosol] + Phosphatidylethanolamine (ditetradec-7-enoyl, n-C14:1) [cytosol] → ADP [cytosol] + H+ [cytosol] + Phosphatidylethanolamine (ditetradec-7-enoyl, n-C14:1) [periplasm] + Phosphate [cytosol]. Phosphatidylethanolamine transport via ABC system (n-C14:1, periplasm), encoded by msbA [EC042_1004].
- ATP [cytosol] + H2O [cytosol] + Phosphatidylethanolamine (dihexadecanoyl, n-C16:0) [cytosol] → ADP [cytosol] + H+ [cytosol] + Phosphatidylethanolamine (dihexadecanoyl, n-C16:0) [periplasm] + Phosphate [cytosol]. Phosphatidylethanolamine transport via ABC system (n-C16:0, periplasm), encoded by msbA [EC042_1004].
- ATP [cytosol] + H2O [cytosol] + Phosphatidylethanolamine (dihexadec-9enoyl, n-C16:1) [cytosol] → ADP [cytosol] + H+ [cytosol] + Phosphatidylethanolamine (dihexadec-9enoyl, n-C16:1) [periplasm] + Phosphate [cytosol]. Phosphatidylethanolamine transport via ABC system (n-C16:1, periplasm), encoded by msbA [EC042_1004].
- ATP [cytosol] + H2O [cytosol] + Phosphatidylethanolamine (dioctadecanoyl, n-C18:0) [cytosol] → ADP [cytosol] + H+ [cytosol] + Phosphatidylethanolamine (dioctadecanoyl, n-C18:0) [periplasm] + Phosphate [cytosol]. Phosphatidylethanolamine transport via ABC system (n-C18:0, periplasm), encoded by msbA [EC042_1004].
- ATP [cytosol] + H2O [cytosol] + Phosphatidylethanolamine (dioctadec-11-enoyl, n-C18:1) [cytosol] → ADP [cytosol] + H+ [cytosol] + Phosphatidylethanolamine (dioctadec-11-enoyl, n-C18:1) [periplasm] + Phosphate [cytosol]. Phosphatidylethanolamine transport via ABC system (n-C18:1, periplasm), encoded by msbA [EC042_1004].
- ATP [cytosol] + H2O [cytosol] + Phosphatidylglycerol (didodecanoyl, n-C12:0) [cytosol] → ADP [cytosol] + H+ [cytosol] + Phosphatidylglycerol (didodecanoyl, n-C12:0) [periplasm] + Phosphate [cytosol]. Phosphatidylglycerol transport via ABC system (n-C12:0, periplasm), encoded by msbA [EC042_1004].
- ATP [cytosol] + H2O [cytosol] + Phosphatidylglycerol (ditetradecanoyl, n-C14:0) [cytosol] → ADP [cytosol] + H+ [cytosol] + Phosphatidylglycerol (ditetradecanoyl, n-C14:0) [periplasm] + Phosphate [cytosol]. Phosphatidylglycerol transport via ABC system (n-C14:0, periplasm), encoded by msbA [EC042_1004].
- ATP [cytosol] + H2O [cytosol] + Phosphatidylglycerol (ditetradec-7-enoyl, n-C14:1) [cytosol] → ADP [cytosol] + H+ [cytosol] + Phosphatidylglycerol (ditetradec-7-enoyl, n-C14:1) [periplasm] + Phosphate [cytosol]. Phosphatidylglycerol transport via ABC system (n-C14:1, periplasm), encoded by msbA [EC042_1004].
- ATP [cytosol] + H2O [cytosol] + Phosphatidylglycerol (dihexadecanoyl, n-C16:0) [cytosol] → ADP [cytosol] + H+ [cytosol] + Phosphatidylglycerol (dihexadecanoyl, n-C16:0) [periplasm] + Phosphate [cytosol]. Phosphatidylglycerol transport via ABC system (n-C16:0, periplasm), encoded by msbA [EC042_1004].
- ATP [cytosol] + H2O [cytosol] + Phosphatidylglycerophosphate (didodecanoyl, n-C12:0) [cytosol] → ADP [cytosol] + H+ [cytosol] + Phosphatidylglycerophosphate (didodecanoyl, n-C12:0) [periplasm] + Phosphate [cytosol]. Phosphatidylglycerophosphate transport via ABC system (n-C12:0, periplasm), encoded by msbA [EC042_1004].
- ATP [cytosol] + H2O [cytosol] + Phosphatidylglycerol (dihexadec-9-enoyl, n-C16:1) [cytosol] → ADP [cytosol] + H+ [cytosol] + Phosphatidylglycerol (dihexadec-9-enoyl, n-C16:1) [periplasm] + Phosphate [cytosol]. Phosphatidylglycerol transport via ABC system (n-C16:1, periplasm), encoded by msbA [EC042_1004].
- ATP [cytosol] + H2O [cytosol] + Phosphatidylglycerol (dioctadecanoyl, n-C18:0) [cytosol] → ADP [cytosol] + H+ [cytosol] + Phosphatidylglycerol (dioctadecanoyl, n-C18:0) [periplasm] + Phosphate [cytosol]. Phosphatidylglycerol transport via ABC system (n-C18:0, periplasm), encoded by msbA [EC042_1004].
- ATP [cytosol] + H2O [cytosol] + Phosphatidylglycerol (dioctadec-11-enoyl, n-C18:1) [cytosol] → ADP [cytosol] + H+ [cytosol] + Phosphatidylglycerol (dioctadec-11-enoyl, n-C18:1) [periplasm] + Phosphate [cytosol]. Phosphatidylglycerol transport via ABC system (n-C18:1, periplasm), encoded by msbA [EC042_1004].
- ATP [cytosol] + H2O [cytosol] + Phosphatidylglycerophosphate (ditetradecanoyl, n-C14:0) [cytosol] → ADP [cytosol] + H+ [cytosol] + Phosphatidylglycerophosphate (ditetradecanoyl, n-C14:0) [periplasm] + Phosphate [cytosol]. Phosphatidylglycerophosphate transport via ABC system (n-C14:0, periplasm), encoded by msbA [EC042_1004].
- ATP [cytosol] + H2O [cytosol] + Phosphatidylglycerophosphate (ditetradec-7-enoyl, n-C14:1) [cytosol] → ADP [cytosol] + H+ [cytosol] + Phosphatidylglycerophosphate (ditetradec-7-enoyl, n-C14:1) [periplasm] + Phosphate [cytosol]. Phosphatidylglycerophosphate transport via ABC system (n-C14:1, periplasm), encoded by msbA [EC042_1004].
- ATP [cytosol] + H2O [cytosol] + Phosphatidylglycerophosphate (dihexadecanoyl, n-C16:0) [cytosol] → ADP [cytosol] + H+ [cytosol] + Phosphatidylglycerophosphate (dihexadecanoyl, n-C16:0) [periplasm] + Phosphate [cytosol]. Phosphatidylglycerophosphate transport via ABC system (n-C16:0, periplasm), encoded by msbA [EC042_1004].
- ATP [cytosol] + H2O [cytosol] + Phosphatidylglycerophosphate (dihexadec-9-enoyl, n-C16:1) [cytosol] → ADP [cytosol] + H+ [cytosol] + Phosphatidylglycerophosphate (dihexadec-9-enoyl, n-C16:1) [periplasm] + Phosphate [cytosol]. Phosphatidylglycerophosphate transport via ABC system (n-C16:1, periplasm), encoded by msbA [EC042_1004].
- ATP [cytosol] + H2O [cytosol] + Phosphatidylglycerophosphate (dioctadecanoyl, n-C18:0) [cytosol] → ADP [cytosol] + H+ [cytosol] + Phosphatidylglycerophosphate (dioctadecanoyl, n-C18:0) [periplasm] + Phosphate [cytosol]. Phosphatidylglycerophosphate transport via ABC system (n-C18:0, periplasm), encoded by msbA [EC042_1004].
- ATP [cytosol] + H2O [cytosol] + Phosphatidylglycerophosphate (dioctadec-11-enoyl, n-C18:1) [cytosol] → ADP [cytosol] + H+ [cytosol] + Phosphatidylglycerophosphate (dioctadec-11-enoyl, n-C18:1) [periplasm] + Phosphate [cytosol]. Phosphatidylglycerophosphate transport via ABC system (n-C18:1, periplasm), encoded by msbA [EC042_1004].
- ATP [cytosol] + H2O [cytosol] + Protoheme [cytosol] → ADP [cytosol] + H+ [cytosol] + Protoheme [periplasm] + Phosphate [cytosol]. Protoheme transport via ABC system (periplasm) (EC 3.6.3.41), encoded by ccmA [EC042_2442] and ccmB [EC042_2441] and ccmC [EC042_2440] and ccmD [EC042_2439] and ccmE [EC042_2438].
- H+ [periplasm] + L-Phenylalanine [periplasm] ⇌ H+ [cytosol] + L-Phenylalanine [cytosol]. L-phenylalanine reversible transport via proton symport (periplasm), encoded by EC042_1602 or aroP [EC042_0111] or pheP [EC042_0610].
- Sodium [periplasm] + (R)-Pantothenate [periplasm] → Sodium [cytosol] + (R)-Pantothenate [cytosol]. Pantothenate sodium symporter (periplasm), encoded by panF [EC042_3541].
- Propanal [cytosol] ⇌ Propanal [periplasm]. Propanal transport via channel (periplasm), no gene assigned.
- Sodium [periplasm] + Propionate (n-C3:0) [periplasm] → Sodium [cytosol] + Propionate (n-C3:0) [cytosol]. Na+/Propionate symporter (periplasm), encoded by putP [EC042_1090].
- H+ [periplasm] + Phenylpropanoate [periplasm] ⇌ H+ [cytosol] + Phenylpropanoate [cytosol]. 3-phenylpropionate transport via proton symport, reversible (periplasm), encoded by hcaT [EC042_2740].
- ATP [cytosol] + H2O [cytosol] + L-Prolinylglycine [periplasm] → ADP [cytosol] + H+ [cytosol] + Phosphate [cytosol] + L-Prolinylglycine [cytosol]. L-Prolinylglycine (Pro-Gly) transport via ABC system (periplasm), encoded by dppA [EC042_3850] and dppB [EC042_3849] and dppC [EC042_3848] and dppD [EC042_3847] and dppF [EC042_3846].
- ATP [cytosol] + H2O [cytosol] + L-Proline [periplasm] → ADP [cytosol] + H+ [cytosol] + Phosphate [cytosol] + L-Proline [cytosol]. L-proline transport via ABC system (periplasm), encoded by proV [EC042_2875] and proW [EC042_2876] and proX [EC042_2877].
- H+ [periplasm] + L-Proline [periplasm] ⇌ H+ [cytosol] + L-Proline [cytosol]. L-proline reversible transport via proton symport (periplasm), encoded by proP [EC042_4477].
- Sodium [periplasm] + L-Proline [periplasm] → Sodium [cytosol] + L-Proline [cytosol]. Na+/Proline-L symporter (periplasm), encoded by putP [EC042_1090].
- H+ [periplasm] + Psicoselysine [periplasm] → H+ [cytosol] + Psicoselysine [cytosol]. Psicoselysine transport via proton symport (periplasm), encoded by frlA [EC042_3632].
- ATP [cytosol] + H2O [cytosol] + Putrescine [periplasm] → ADP [cytosol] + H+ [cytosol] + Phosphate [cytosol] + Putrescine [cytosol]. Putrescine transport via ABC system (periplasm) (EC 3.6.3.31), encoded by (potF [EC042_0945] and potG [EC042_0946] and potH [EC042_0947] and potI [EC042_0948]) or (potA [EC042_1196] and potB [EC042_1195] and potC [EC042_1194] and potD [EC042_1193]) or (EC042_1568 and EC042_1569 and EC042_1570 and EC042_1571).
- H+ [periplasm] + Putrescine [periplasm] → H+ [cytosol] + Putrescine [cytosol]. Putrescine transport in via proton symport, encoded by puuP [EC042_1424].
- Pyridoxine [periplasm] → Pyridoxine [cytosol]. Pyridoxine import, no gene assigned.
- Pyridoxal [periplasm] → Pyridoxal [cytosol]. Pyridoxal import, no gene assigned.
- Quinate [periplasm] ⇌ Quinate [cytosol]. Quinate transport (periplasm), no gene assigned.
- ATP [cytosol] + H2O [cytosol] + D-Ribose [periplasm] → ADP [cytosol] + H+ [cytosol] + Phosphate [cytosol] + D-Ribose [cytosol]. D-ribose transport via ABC system (periplasm) (EC 3.6.3.17), encoded by (EC042_4709 and EC042_4706 and ytfR and EC042_4708) or (rbsA [EC042_4136] and rbsB [EC042_4138] and rbsC [EC042_4137] and rbsD [EC042_4135]).
- H+ [periplasm] + L-Rhamnose [periplasm] → H+ [cytosol] + L-Rhamnose [cytosol]. L-rhamnose transport via proton symport (periplasm), encoded by rhaT [EC042_4280].
- Pyridoxamine [periplasm] → Pyridoxamine [cytosol]. Pyridoxamine import, no gene assigned.
- Phosphoenolpyruvate [cytosol] + D-Sorbitol [periplasm] → Pyruvate [cytosol] + D-Sorbitol 6-phosphate [cytosol]. D-sorbitol transport via PEP:Pyr PTS (periplasm), encoded by ptsH [EC042_2624] and ptsI [EC042_2625] and srlA [EC042_2895] and srlB [EC042_2897] and srlE [EC042_2896].
- H+ [periplasm] + L-Serine [periplasm] ⇌ H+ [cytosol] + L-Serine [cytosol]. L-serine reversible transport via proton symport (periplasm), encoded by sdaC [EC042_2994] or tdcC [EC042_3408].
- Sodium [periplasm] + L-Serine [periplasm] → Sodium [cytosol] + L-Serine [cytosol]. L-serine via sodium symport (periplasm), encoded by EC042_3383.
- H+ [periplasm] + Shikimate [periplasm] → H+ [cytosol] + Shikimate [cytosol]. Shikimate transport in via proton symport (periplasm), encoded by shiA [EC042_2222].
- Phosphoenolpyruvate [cytosol] + Sucrose [periplasm] → Pyruvate [cytosol] + Sucrose 6-phosphate [cytosol]. Sucrose transport via PEP:Pyr  (periplasm), encoded by crr [EC042_2626] and murP [EC042_2638] and ptsH [EC042_2624] and ptsI [EC042_2625].
- ATP [cytosol] + H2O [cytosol] + Sulfoacetate [periplasm] → ADP [cytosol] + H+ [cytosol] + Phosphate [cytosol] + Sulfoacetate [cytosol]. Sulfoacetate transport via ABC system (periplasm), encoded by ssuA [EC042_1027] and ssuB [EC042_1024] and ssuC [EC042_1025].
- 3 H+ [periplasm] + D-tartrate [periplasm] → 3 H+ [cytosol] + D-tartrate [cytosol]. D-tartrate transport via proton symport (3 H) (periplasm), encoded by dcuB [EC042_4488].
- ATP [cytosol] + H2O [cytosol] + Taurine [periplasm] → ADP [cytosol] + H+ [cytosol] + Phosphate [cytosol] + Taurine [cytosol]. Taurine transport via ABC system (periplasm) (EC 3.6.3.36), encoded by tauA [EC042_0399] and tauB [EC042_0400] and tauC [EC042_0401].
- Protein disulfide isomerase II (oxidized) [periplasm] + Fused thiol:disulfide interchange protein (reduced) [cytosol] → Protein disulfide isomerase II (reduced) [periplasm] + Fused thiol:disulfide interchange protein (oxidized) [cytosol]. Thiol:disulfide reductase (DsbC), encoded by dsbC [EC042_3104] and dsbD [EC042_4612].
- Fused thiol:disulfide interchange protein (reduced) [cytosol] + Periplasmic disulfide isomerase/thiol-disulphide oxidase (oxidized) [periplasm] → Fused thiol:disulfide interchange protein (oxidized) [cytosol] + Periplasmic disulfide isomerase/thiol-disulphide oxidase (reduced) [periplasm]. Thiol:disulfide reductase (DsbG), encoded by dsbD [EC042_4612] and dsbG [EC042_0643].
- H+ [periplasm] + Thymine [cytosol] → H+ [cytosol] + Thymine [periplasm]. Thymine transport out via proton antiport (periplasm), no gene assigned.
- H+ [periplasm] + Thymidine [periplasm] → H+ [cytosol] + Thymidine [cytosol]. Thymidine transport in via proton symport (periplasm), encoded by nupC [EC042_2611] or nupG [EC042_3171].
- ATP [cytosol] + H2O [cytosol] + Thiamin [periplasm] → ADP [cytosol] + H+ [cytosol] + Phosphate [cytosol] + Thiamin [cytosol]. Thiamine transport via ABC system (periplasm), encoded by thiB [EC042_0071] and thiP [EC042_0070] and thiQ [EC042_0069].
- H+ [periplasm] + L-Tyrosine [periplasm] ⇌ H+ [cytosol] + L-Tyrosine [cytosol]. L-tyrosine reversible transport via proton symport (periplasm), encoded by EC042_1602 or tyrP [EC042_2070] or aroP [EC042_0111] or pheP [EC042_0610].
- Urea [periplasm] ⇌ Urea [cytosol]. Urea transport via facilitate diffusion (periplasm), encoded by glpF [EC042_4301].
- H+ [periplasm] + Uridine [periplasm] → H+ [cytosol] + Uridine [cytosol]. Uridine transport in via proton symport (periplasm), encoded by nupC [EC042_2611] or nupG [EC042_3171].
- ATP [cytosol] + H2O [cytosol] + L-Valine [periplasm] → ADP [cytosol] + H+ [cytosol] + Phosphate [cytosol] + L-Valine [cytosol]. L-valine transport via ABC system (periplasm), encoded by livF [EC042_3715] and livG [EC042_3716] and livH [EC042_3718] and livJ [EC042_3721] and livM [EC042_3717].
- H+ [periplasm] + L-Valine [periplasm] ⇌ H+ [cytosol] + L-Valine [cytosol]. L-valine reversible transport via proton symport (periplasm), encoded by brnQ [EC042_0433] or (EC042_2880 and EC042_2879).
- H+ [periplasm] + Xanthine [periplasm] → H+ [cytosol] + Xanthine [cytosol]. Xanthine transport in via proton symport (periplasm), encoded by EC042_3987 or EC042_3094.
- Xanthine [periplasm] ⇌ Xanthine [cytosol]. Xanthine reversible transport (periplasm), no gene assigned.
- H+ [periplasm] + L-Xylulose [periplasm] → H+ [cytosol] + L-Xylulose [cytosol]. L-xylulose transport in via proton symport (periplasm), encoded by yiaM [EC042_3883] and yiaN [EC042_3884] and yiaO [EC042_3885].
- ATP [cytosol] + H2O [cytosol] + D-Xylose [periplasm] → ADP [cytosol] + H+ [cytosol] + Phosphate [cytosol] + D-Xylose [cytosol]. D-xylose transport via ABC system (periplasm), encoded by xylF [EC042_3872] and xylG [EC042_3873] and xylH [EC042_3874].
- H+ [periplasm] + Uracil [periplasm] → H+ [cytosol] + Uracil [cytosol]. Uracil transport in via proton symport (periplasm), encoded by uraA [EC042_2698].
- H+ [periplasm] + Uracil [periplasm] ⇌ H+ [cytosol] + Uracil [cytosol]. Uracil transport in via proton symport (periplasm), encoded by rutG [EC042_1081].
- Phosphoenolpyruvate [cytosol] + Trehalose [periplasm] → Pyruvate [cytosol] + Alpha,alpha'-Trehalose 6-phosphate [cytosol]. Trehalose transport via PEP:Pyr PTS (periplasm) (EC 2.7.1.69), encoded by crr [EC042_2626] and ptsH [EC042_2624] and ptsI [EC042_2625] and treB [EC042_4718].
- 1-deoxy-D-xylulose [periplasm] + H+ [periplasm] → 1-deoxy-D-xylulose [cytosol] + H+ [cytosol]. 1-deoxy-d-xyluose transport, no gene assigned.
- 4-Hydroxy-L-threonine [periplasm] + H+ [periplasm] ⇌ 4-Hydroxy-L-threonine [cytosol] + H+ [cytosol]. 4-hydroxy-L-threonine transport, encoded by tdcC [EC042_3408].
- H+ [periplasm] + L-Tryptophan [periplasm] ⇌ H+ [cytosol] + L-Tryptophan [cytosol]. L-tryptophan reversible transport via proton symport (periplasm), encoded by mtr [EC042_3452] or tnaB [EC042_4066] or EC042_1602 or aroP [EC042_0111].
- N-Acetyl-D-galactosamine [periplasm] + Phosphoenolpyruvate [cytosol] → N Acetyl D galactosamine 6 phosphate [cytosol] + Pyruvate [cytosol]. N-Acetyl-D-galactosamine transport via PEP:Pyr PTS  (periplasm), encoded by agaV [EC042_3424] and agaW [EC042_3425] and agaE [EC042_3426] and agaF [EC042_3427] and agaA [EC042_3428].
- 1,5-Diaminopentane [cytosol] + H+ [periplasm] + L-Lysine [periplasm] → 1,5-Diaminopentane [periplasm] + H+ [cytosol] + L-Lysine [cytosol]. Lysine/Cadaverine antiporter (periplasm), encoded by cadB [EC042_4498].
- H+ [periplasm] + L-Lysine [cytosol] → H+ [cytosol] + L-Lysine [periplasm]. L-lysine transport out via proton antiport (cytoplasm to periplasm), encoded by argO [EC042_3132].
- ATP [cytosol] + H2O [cytosol] + L-Lysine [periplasm] → ADP [cytosol] + H+ [cytosol] + L-Lysine [cytosol] + Phosphate [cytosol]. L-lysine transport via ABC system (periplasm) (EC 3.6.3.21), encoded by argT [EC042_2551] and hisM [EC042_2548] and hisP [EC042_2547] and hisQ [EC042_2549].
- H+ [periplasm] + L-Lysine [periplasm] → H+ [cytosol] + L-Lysine [cytosol]. L-lysine transport in via proton symport (periplasm), encoded by lysP [EC042_2389].
- Citrate [cytosol] + H+ [periplasm] → Citrate [periplasm] + H+ [cytosol]. Citrate transport out via proton antiport (periplasm), no gene assigned.
- Citrate [periplasm] + Succinate [cytosol] → Citrate [cytosol] + Succinate [periplasm]. Citrate transport via succinate antiport (periplasm), encoded by citT [EC042_0649].
- Succinate [cytosol] + L-tartrate [periplasm] ⇌ Succinate [periplasm] + L-tartrate [cytosol]. Tartrate/succinate antiporter (periplasm), encoded by ttdT [EC042_3357].
- 2 H+ [periplasm] + Succinate [periplasm] → 2 H+ [cytosol] + Succinate [cytosol]. Succinate transport via proton symport (2 H) (periplasm), encoded by dctA [EC042_3828].
- Fumarate [periplasm] + Succinate [cytosol] → Fumarate [cytosol] + Succinate [periplasm]. Succinate:fumarate antiporter (periplasm), encoded by dcuB [EC042_4488] or dcuC [EC042_0657] or dcuA [EC042_4614]. Closed in the default model.
- 3 H+ [periplasm] + Succinate [periplasm] → 3 H+ [cytosol] + Succinate [cytosol]. Succintate transport via proton symport (3 H) (periplasm), encoded by dcuB [EC042_4488] or dcuA [EC042_4614].
- L-Malate [periplasm] + Succinate [cytosol] → L-Malate [cytosol] + Succinate [periplasm]. Succinate:malate antiporter (periplasm), encoded by dcuA [EC042_4614] or dcuB [EC042_4488] or dcuC [EC042_0657]. Closed in the default model.
- H+ [periplasm] + L-Malate [cytosol] → H+ [cytosol] + L-Malate [periplasm]. L-malate transport out via proton antiport (periplasm), no gene assigned.
- 2 H+ [periplasm] + L-Malate [periplasm] → 2 H+ [cytosol] + L-Malate [cytosol]. Malate transport via proton symport (2 H) (periplasm), encoded by dctA [EC042_3828].
- 3 H+ [periplasm] + L-Malate [periplasm] → 3 H+ [cytosol] + L-Malate [cytosol]. Malate transport via proton symport (3 H) (periplasm), encoded by dcuB [EC042_4488] or dcuA [EC042_4614].
- Succinate [cytosol] + D-tartrate [periplasm] → Succinate [periplasm] + D-tartrate [cytosol]. Succinate:D-tartrate antiporter (periplasm), encoded by dcuB [EC042_4488]. Closed in the default model.
- L-Aspartate [periplasm] + Succinate [cytosol] → L-Aspartate [cytosol] + Succinate [periplasm]. Succinate:aspartate antiporter (periplasm), encoded by dcuA [EC042_4614] or dcuB [EC042_4488] or dcuC [EC042_0657]. Closed in the default model.
- H+ [periplasm] + Succinate [cytosol] → H+ [cytosol] + Succinate [periplasm]. Succinate transport out via proton antiport (periplasm), no gene assigned.
- ATP [cytosol] + D-Carnitine [periplasm] + H2O [cytosol] → ADP [cytosol] + D-Carnitine [cytosol] + H+ [cytosol] + Phosphate [cytosol]. D-carnitine transport via ABC system (periplasm), encoded by proV [EC042_2875] and proW [EC042_2876] and proX [EC042_2877].
- D-Carnitine [periplasm] + H+ [periplasm] ⇌ D-Carnitine [cytosol] + H+ [cytosol]. D-carnitine outward transport (H+ antiport), encoded by proP [EC042_4477].
- D-Carnitine [cytosol] + L-Carnitine [periplasm] → D-Carnitine [periplasm] + L-Carnitine [cytosol]. L-carnitine/D-carnitine antiporter (periplasm), encoded by caiT [EC042_0042].
- ATP [cytosol] + L-Cysteine [cytosol] + H2O [cytosol] → ADP [cytosol] + L-Cysteine [periplasm] + H+ [cytosol] + Phosphate [cytosol]. L-cysteine export via ABC system (cytoplasm to periplasm) (EC 3.6.3.21), encoded by cydC [EC042_0978] and cydD [EC042_0979].
- ATP [cytosol] + L-Cysteine [periplasm] + H2O [cytosol] → ADP [cytosol] + L-Cysteine [cytosol] + H+ [cytosol] + Phosphate [cytosol]. L-cysteine uptake via ABC system (periplasm) (EC 3.6.3.21), no gene assigned.
- L-Cysteine [cytosol] → L-Cysteine [periplasm]. L-cysteine export via facilitated transport, encoded by EC042_2784 or eamA [EC042_1666].
- L-Arabinose [periplasm] + ATP [cytosol] + H2O [cytosol] → ADP [cytosol] + L-Arabinose [cytosol] + H+ [cytosol] + Phosphate [cytosol]. L-arabinose transport via ABC system (periplasm) (EC 3.6.3.17), encoded by araF [EC042_2064] and araG [EC042_2063] and araH [EC042_2062].
- L-Arabinose [periplasm] + H+ [periplasm] ⇌ L-Arabinose [cytosol] + H+ [cytosol]. L-arabinose transport via proton symport (periplasm), encoded by araE [EC042_3039].
- L-Arabinose [cytosol] + H+ [periplasm] → L-Arabinose [periplasm] + H+ [cytosol]. L-arabinose transport via proton antiport (periplasm), encoded by sotB [EC042_1661].
- Agmatine [cytosol] + L-Arginine [periplasm] ⇌ Agmatine [periplasm] + L-Arginine [cytosol]. Arginine/agmatine antiport (periplasm), encoded by adiC [EC042_4481].
- L-Arginine [periplasm] + Ornithine [cytosol] ⇌ L-Arginine [cytosol] + Ornithine [periplasm]. Arginine/ornithine antiporter (periplasm), encoded by EC042_1773.
- L-Arginine [cytosol] + H+ [periplasm] → L-Arginine [periplasm] + H+ [cytosol]. L-arginine transport out via proton antiport (cytoplasm to periplasm), encoded by argO [EC042_3132].
- L-Arginine [periplasm] + ATP [cytosol] + H2O [cytosol] → ADP [cytosol] + L-Arginine [cytosol] + H+ [cytosol] + Phosphate [cytosol]. L-arginine transport via ABC system (periplasm) (EC 3.6.3.21), encoded by (argT [EC042_2551] and hisM [EC042_2548] and hisP [EC042_2547] and hisQ [EC042_2549]) or (artI [EC042_0954] and artJ [EC042_0951] and artM [EC042_0952] and artP [EC042_0955] and artQ [EC042_0953]).
- ATP [cytosol] + H2O [cytosol] + Ornithine [periplasm] → ADP [cytosol] + H+ [cytosol] + Ornithine [cytosol] + Phosphate [cytosol]. Ornithine transport via ABC system (periplasm) (EC 3.6.3.21), encoded by argT [EC042_2551] and hisM [EC042_2548] and hisP [EC042_2547] and hisQ [EC042_2549].
- Formate [periplasm] + H+ [periplasm] → Formate [cytosol] + H+ [cytosol]. Formate transport via proton symport (uptake only, periplasm), encoded by focA [EC042_0994] or focB [EC042_2693].
- Formate [cytosol] → Formate [periplasm]. Formate transport via diffusion (cytoplasm to periplasm), encoded by focA [EC042_0994] or focB [EC042_2693].
- ATP [cytosol] + Reduced glutathione [cytosol] + H2O [cytosol] → ADP [cytosol] + Reduced glutathione [periplasm] + H+ [cytosol] + Phosphate [cytosol]. Glutathione export via ABC system (cytoplasm to periplasm), encoded by cydC [EC042_0978] and cydD [EC042_0979].
- ATP [cytosol] + Reduced glutathione [periplasm] + H2O [cytosol] → ADP [cytosol] + Reduced glutathione [cytosol] + H+ [cytosol] + Phosphate [cytosol]. Reduced glutathione via ABC system (periplasm), encoded by EC042_0918 and EC042_0919 and EC042_0920 and EC042_0921.
- H+ [periplasm] + Lactose [cytosol] → H+ [cytosol] + Lactose [periplasm]. Lactose transport via proton aniport (periplasm), encoded by setB [EC042_2403] or sotB [EC042_1661].
- H+ [periplasm] + Lactose [periplasm] ⇌ H+ [cytosol] + Lactose [cytosol]. Lactose transport via proton symport (periplasm), encoded by lacY [EC042_0380].
- H+ [periplasm] + L-Threonine [cytosol] → H+ [cytosol] + L-Threonine [periplasm]. L-threonine efflux transport via proton antiport (periplasm), encoded by EC042_0903 or rhtC [EC042_4203].
- H+ [periplasm] + L-Threonine [periplasm] ⇌ H+ [cytosol] + L-Threonine [cytosol]. L-threonine reversible transport via proton symport (periplasm), encoded by tdcC [EC042_3408].
- Sodium [periplasm] + L-Threonine [periplasm] → Sodium [cytosol] + L-Threonine [cytosol]. L-threonine  via sodium symport (periplasm), encoded by EC042_3383.
- ATP [cytosol] + H2O [cytosol] + L-Threonine [periplasm] → ADP [cytosol] + H+ [cytosol] + Phosphate [cytosol] + L-Threonine [cytosol]. L-threonine transport via ABC system (periplasm), encoded by livF [EC042_3715] and livG [EC042_3716] and livH [EC042_3718] and livJ [EC042_3721] and livM [EC042_3717].
- ATP [cytosol] + H2O [cytosol] + Spermidine [periplasm] → ADP [cytosol] + H+ [cytosol] + Phosphate [cytosol] + Spermidine [cytosol]. Spermidine transport via ABC system (periplasm) (EC 3.6.3.31), encoded by (potA [EC042_1196] and potB [EC042_1195] and potC [EC042_1194] and potD [EC042_1193]) or (EC042_1568 and EC042_1569 and EC042_1570 and EC042_1571).
- H+ [periplasm] + Spermidine [cytosol] → H+ [cytosol] + Spermidine [periplasm]. Spermidine transport out via proton antiport (periplasm), encoded by mdtI [EC042_1747] and mdtJ [EC042_1748].
- D Arabinose [cytosol] + H+ [periplasm] → D Arabinose [periplasm] + H+ [cytosol]. D-arabinose transport via proton antiport (periplasm), encoded by sotB [EC042_1661].
- D Arabinose [periplasm] + H+ [periplasm] ⇌ D Arabinose [cytosol] + H+ [cytosol]. D-arabinose transport via proton symport (periplasm), encoded by araE [EC042_3039].
- D Arabinose [periplasm] + ATP [cytosol] + H2O [cytosol] → ADP [cytosol] + D Arabinose [cytosol] + H+ [cytosol] + Phosphate [cytosol]. D-arabinose transport via ABC system (periplasm), encoded by araF [EC042_2064] and araG [EC042_2063] and araH [EC042_2062].